Reaction: alpha-D-glucose (MNXM1105027) + sinapoyl (S)-malate (MNXM736965) = 1-O-(trans-sinapoyl)-beta-D-glucose (MNXM1106720) + (S)-malate (MNXM1107192)
Mass and charge balanced.
Compounds:
- alpha-D-glucose (MNXM1105027; chebi:17925), C6H12O6, charge 0, SMILES OC[C@H]1O[C@H](O)[C@H](O)[C@@H](O)[C@@H]1O
- sinapoyl (S)-malate (MNXM736965; chebi:57426), C15H14O9, charge -2, SMILES COC1=CC(/C=C/C(=O)[O-])=CC(OC)=C1OC(=O)[C@@H](O)CC(=O)[O-]
- 1-O-(trans-sinapoyl)-beta-D-glucose (MNXM1106720; chebi:16546), C17H22O10, charge 0, SMILES COC1=CC(/C=C/C(=O)O[C@@H]2O[C@H](CO)[C@@H](O)[C@H](O)[C@H]2O)=CC(OC)=C1O
- (S)-malate (MNXM1107192; chebi:15589), C4H4O5, charge -2, SMILES O=C([O-])C[C@H](O)C(=O)[O-]

The same reaction in each source database:
- ModelSEED: L-Malate + 1-O-Sinapoyl-beta-D-glucose = Sinapoyl malate + alpha-D-Glucose

Names: 1-O-Sinapoyl-beta-D-glucose:(S)-malate O-sinapoyltransferase; R03323; sinapoylglucose--malate O-sinapoyltransferase
EC numbers: 2.3.1.92 (sinapoylglucose--malate O-sinapoyltransferase)
Source identifiers: ModelSEED rxn15400
MetaNetX MNXR173331
